Operon: torT
Organism: Escherichia coli K-12 MG1655
Source: RegulonDB 14.5
Location: 1056261-1057289, forward strand
Promoter sequences: the transcription start is the capital letter

Genes in order:
1. torT (b0994): periplasmic trimethylamine-N-oxide binding protein

Transcription units:
- torT; repressed by IscR-a [2Fe-2S] iron-sulfur cluster. Unrated evidence, PMID 29502970.
